Reaction: 2 GTP <-> 2 Diphosphate + 3',5'-Cyclic diGMP (SABIO-RK)

Escherichia coli: diguanylate cyclase (EC 2.7.7.65).
  GTP => Diphosphate + 3',5'-Cyclic diGMP; rate law Michaelis-Menten; recombinant; 22 °C; Km(GTP) 1.7e-05 ± 3e-06 M, concentration(unknown compound) 2e-06 M, concentration(GTP) 0 to 0.0008 M
  GTP => Diphosphate + 3',5'-Cyclic diGMP; rate law Michaelis-Menten with product inhibition; recombinant; 22 °C; Ki(3',5'-Cyclic diGMP) 4.4e-05 ± 9e-06 M, concentration(unknown compound) 2e-06 M, concentration(3',5'-Cyclic diGMP) 0 to 0.002 M